Caption: Differentially expressed pathways in glioblastoma based on WWOX/HIF1A ratio. This figure summarizes key signalling pathways differentially regulated in GBM tumours stratified by WWOX/HIF1A ratio. Yellow indicates good prognosis, pink signifies poor prognosis, and green indicates genes with unchanged expression. The figure emphasizes the balance between apoptotic and hypoxia-adaptive mechanisms influencing clinical outcomes
Paper: Prognostic Significance of WWOX/HIF1A Ratio in Cancer Subtypes: Insights into Metabolism, ECM, and EMT. Izabela Baryła, et al. Biology (Basel). 2025 Sep;14(9). PMC12467568, F20
Pathway figure: Differentially expressed pathways in glioblastoma based on WWOX/HIF1A ratio
